anandamide biosynthesis II
Source: HumanCyc, through Pathway Commons. Organism: Homo sapiens.
These relations were computed from reaction records, so a cited paper may support only one of the underlying steps.

Binary relations derived from the pathway's reactions:
1-(alk-1-enyl)-2-acyl-sn-glycero-3-phosphoethanolamine is consumed under control of PLAAT1, PLAAT2, PLAAT3, PLAAT4, PLAAT5 [PMID 24747663].
1-(alk-1-enyl)-2-acyl-sn-glycero-3-phosphoethanolamine is used to produce 2-acyl-sn-glycero-3-phosphocholine(1+).
acyl-CoA is used to produce coenzyme A(4-) [PMID 4721607, 8049197, 8186247, 8241273, 8407899, 9212163 and 65 more].
arachidonoyl-CoA(4-) is used to produce coenzyme A(4-) [PMID 1735445, 1988962, 2355017, 2760547, 6361812, 7822296 and 20 more]; 1-arachidonoyl-sn-glycerol 3-phosphate(2-).
sn-glycerol 3-phosphate(2-) is used to produce coenzyme A(4-) [PMID 12573444, 17170135, 17389595, 18238778, 18718904, 19336658]; 1-arachidonoyl-sn-glycerol 3-phosphate(2-).
CDP-choline(1-) is used to produce cytidine 5'-monophosphate(2-).
1-arachidonoyl-sn-glycerol 3-phosphate(2-) is used to produce coenzyme A(4-).
Each of PLAAT1, PLAAT2, PLAAT3, PLAAT4 controls production of 2-acyl-sn-glycero-3-phosphocholine(1+) [PMID 22825852, 24747663].
PLAAT5 controls production of 2-acyl-sn-glycero-3-phosphocholine(1+) [PMID 19000777, 24747663].
acyl-CoA reacts with 1-arachidonoyl-sn-glycerol 3-phosphate(2-).
arachidonoyl-CoA(4-) reacts with sn-glycerol 3-phosphate(2-) [PMID 12573444, 17170135, 17389595].

Genes (5): PLAAT1, PLAAT2, PLAAT3, PLAAT4, PLAAT5
Small molecules (9): 1-(alk-1-enyl)-2-acyl-sn-glycero-3-phosphoethanolamine; 1-arachidonoyl-sn-glycerol 3-phosphate(2-); 2-acyl-sn-glycero-3-phosphocholine(1+); CDP-choline(1-); acyl-CoA; arachidonoyl-CoA(4-); coenzyme A(4-); cytidine 5'-monophosphate(2-); sn-glycerol 3-phosphate(2-)